# Rv3736 regulon

Organism: Mycobacterium tuberculosis H37Rv
Source: CoryneRegNet 7

Activated targets (1):
- Rv3736, AraC/XylS family transcriptional regulator: site GATCACGACGTTGA, experimental (Minch et al. 2015), PMID 25581030

Repressed targets (2):
- Rv1869c, reductase: experimental (Minch et al. 2015), PMID 25581030
- Rv3856c, hypothetical protein: site CTCGGATTTGA, experimental (Minch et al. 2015), PMID 25581030

Regulator gene: AraC/XylS family transcriptional regulator
